Curated chemical-gene interactions, Comparative Toxicogenomics Database
Organism: Cavia porcellus

Interactions in context:
- [ginsenoside Re results in increased activity of NOS3 protein] which results in increased chemical synthesis of and results in increased abundance of the compound (PMID 16985185)

Compound: Nitric Oxide (MeSH D009569)
